Molybdenum
Ovis, Comparative Toxicogenomics Database, MeSH D008982

Interactions in context:
- [Molybdenum co-treated with Cadmium] results in increased expression of ATF6 mRNA (PMID 36803920)
- [Molybdenum co-treated with Cadmium] results in increased expression of ATG14 mRNA (PMID 36803920)
- [Molybdenum co-treated with Cadmium] results in increased expression of ATG14 protein (PMID 36803920)
- [Molybdenum co-treated with Cadmium] results in increased expression of ATG5 mRNA (PMID 36803920)
- [Molybdenum co-treated with Cadmium] results in increased expression of ATG5 protein (PMID 36803920)
- [Molybdenum co-treated with Cadmium] results in increased expression of BECN1 mRNA (PMID 36803920)
- [Molybdenum co-treated with Cadmium] results in increased expression of BECN1 protein (PMID 36803920)
- [Molybdenum co-treated with Cadmium] results in increased expression of CALR mRNA (PMID 36803920)
- [Molybdenum co-treated with Cadmium] results in increased expression of EIF2AK3 mRNA (PMID 36803920)
- [Molybdenum co-treated with Cadmium] results in increased phosphorylation of EIF2AK3 protein (PMID 36803920)
- [Molybdenum co-treated with Cadmium] results in increased expression of ERN1 mRNA (PMID 36803920)
- [Molybdenum co-treated with Cadmium] results in decreased expression of FOXO1 protein (PMID 36803920)
- Molybdenum promotes the reaction [Cadmium results in decreased expression of FOXO1 protein] (PMID 36803920)
- [Molybdenum co-treated with Cadmium] results in decreased expression of FOXO3 mRNA (PMID 36803920)
- [Molybdenum co-treated with Cadmium] results in decreased expression of FOXO3 promoter (PMID 36803920)
- [Molybdenum co-treated with Cadmium] results in decreased expression of FUNDC1 mRNA (PMID 36803920)
- Molybdenum promotes the reaction [Cadmium results in decreased expression of FUNDC1 protein] (PMID 36803920)
- [Molybdenum co-treated with Cadmium] results in increased expression of HERPUD1 mRNA (PMID 36803920)
- [Molybdenum co-treated with Cadmium] results in increased expression of HSP90B1 mRNA (PMID 36803920)
- [Molybdenum co-treated with Cadmium] results in increased expression of HSP90B1 protein (PMID 36803920)
- [Molybdenum co-treated with Cadmium] results in increased expression of HSPA5 mRNA (PMID 36803920)
- [Molybdenum co-treated with Cadmium] results in increased expression of HSPA5 protein (PMID 36803920)
- Molybdenum promotes the reaction [Cadmium results in decreased expression of ITPR2 mRNA] (PMID 36803920)
- Molybdenum promotes the reaction [Cadmium results in decreased expression of ITPR2 protein] (PMID 36803920)
- [Cadmium co-treated with Molybdenum] results in decreased expression of MAP1LC3A mRNA (PMID 36803920)
- Molybdenum promotes the reaction [Cadmium results in increased expression of MAP1LC3B mRNA] (PMID 36803920)
- [Molybdenum co-treated with Cadmium] results in decreased expression of MCU mRNA (PMID 36803920)
- [Molybdenum co-treated with Cadmium] results in decreased expression of MFN1 protein (PMID 36803920)
- Molybdenum promotes the reaction [Cadmium results in decreased expression of MFN1 mRNA] (PMID 36803920)
- [Molybdenum co-treated with Cadmium] results in decreased expression of MFN2 mRNA (PMID 36803920)
- [Molybdenum co-treated with Cadmium] results in decreased expression of MFN2 protein (PMID 36803920)
- Molybdenum promotes the reaction [Cadmium results in decreased expression of MICU1 mRNA] (PMID 36803920)
- [Molybdenum co-treated with Cadmium] results in decreased expression of MICU2 mRNA (PMID 36803920)
- [Molybdenum co-treated with Cadmium] results in decreased expression of SIRT1 mRNA (PMID 36803920)
- [Molybdenum co-treated with Cadmium] results in decreased expression of SIRT1 protein (PMID 36803920)
- [Molybdenum co-treated with Cadmium] results in decreased expression of SIRT3 mRNA (PMID 36803920)
- [Molybdenum co-treated with Cadmium] results in decreased expression of SIRT3 protein (PMID 36803920)
- [Molybdenum co-treated with Cadmium] results in decreased expression of VDAC1 mRNA (PMID 36803920)
- [Molybdenum co-treated with Cadmium] results in decreased expression of VDAC1 protein (PMID 36803920)

Effects on cell and tissue processes:
- [Cadmium co-treated with Molybdenum] affects mitochondria-associated endoplasmic reticulum membrane, in Heart (PMID 36803920)
- [Molybdenum co-treated with Cadmium] results in increased negative regulation of ATP biosynthetic process, in Heart (PMID 36803920)
- [Cadmium co-treated with Molybdenum] results in increased positive regulation of autophagy, in Heart (PMID 36803920)
